Eif2c5 (MGI:MGI:2446636)
GO-CAM causal activity model. Organism: Mus musculus.

Annotated activities:
- Eif2c5l has RNA binding [direct assay: PMID 19536157]
Other statements:
- Eif2c5l (part of RISC complex) [direct assay: PMID 19536157]